Class: catalytic receptor

Ligands:
1. Endogenous: guanylyl cyclase-activating protein 1 [GUCA1A|Guca1a|Guca1a] (activator, activation; human)
2. Endogenous: guanylyl cyclase-activating protein 2 [GUCA1B|Guca1b|Guca1b] (activator, activation; human)

Rank order of potency: Retinal photoreceptors|Vision/phototransduction (Human)
Rank order of potency: Retinal photoreceptors|Vision/phototransduction (Mouse)
Rank order of potency: Retinal photoreceptors|Vision/phototransduction (Rat)

Target: Guanylyl cyclase-E
Family: Transmembrane guanylyl cyclases
Genes: human GUCY2D; mouse Gucy2e; rat Gucy2e